A biochemical reaction

[Equation]
Hydroxy-dihydrocinnamate + NAD+ <=> Hydroxy-trans-cinnamate + NADH + H+

The reaction described above: hydroxycinnamate:NAD+ oxidoreductase (hydroxy-trans-cinnamate-forming)
KEGG reaction R13711
